Target family: Alanine/serine/cysteine transporter subfamily
Class: transporter

Members:
1. Alanine/serine/cysteine transporter 1: SLC1A4 (solute carrier family 1 member 4)
2. Alanine/serine/cysteine transporter 2: SLC1A5 (solute carrier family 1 member 5)